Organism: Arabidopsis thaliana
Source: PlantRegMap (part 2 of 2)

- PPR40 (AT3G16890), pentatricopeptide (PPR) domain protein 40: ChIP-seq (seedling)
- AT3G17020, Adenine nucleotide alpha hydrolases-like superfamily protein: ChIP-seq (seedling)
- AT3G17640, Leucine-rich repeat (LRR) family protein: ChIP-seq (seedling)
- LPAT5 (AT3G18850), lysophosphatidyl acyltransferase 5: ChIP-seq (seedling)
- AT3G18860, transducin family protein / WD-40 repeat family protein: ChIP-seq (seedling)
- RAD54 (AT3G19210), DNA repair/recombination protein: ChIP-seq (seedling)
- MGT4 (AT3G19640), magnesium transporter 4: ChIP-seq (seedling)
- CYP705A19 (AT3G20100), cytochrome P450, family 705, subfamily A, polypeptide 19: ChIP-seq (seedling)
- CYP705A22 (AT3G20130), cytochrome P450, family 705, subfamily A, polypeptide 22: ChIP-seq (seedling)
- AT3G20395, RING/U-box superfamily protein: ChIP-seq (seedling)
- BBX32 (AT3G21150), B-box 32: ChIP-seq (seedling)
- AT3G22415, uncharacterized protein: ChIP-seq (seedling)
- WNK2 (AT3G22420), with no lysine (K) kinase 2: ChIP-seq (seedling)
- AT3G22670, Pentatricopeptide repeat (PPR) superfamily protein: ChIP-seq (seedling)
- DMC1 (AT3G22880), DNA repair (Rad51) family protein: ChIP-seq (seedling)
- bHLH34 (AT3G23210), basic helix-loop-helix (bHLH) DNA-binding superfamily protein: ChIP-seq (seedling)
- AT3G23300, S-adenosyl-L-methionine-dependent methyltransferases superfamily protein: ChIP-seq (seedling)
- Tic22-III (AT3G23710), Tic22-like family protein: ChIP-seq (seedling)
- AT3G23740, uncharacterized protein: ChIP-seq (seedling)
- GFAT (AT3G24090), putative glucosamine-fructose-6-phosphate aminotransferase: ChIP-seq (seedling)
- AT3G24200, FAD/NAD(P)-binding oxidoreductase family protein: ChIP-seq (seedling)
- AT3G24240, Leucine-rich repeat receptor-like protein kinase family protein: ChIP-seq (seedling)
- AT3G24255, RNA-directed DNA polymerase (reverse transcriptase)-related family protein: ChIP-seq (seedling)
- AT3G24670, Pectin lyase-like superfamily protein: ChIP-seq (seedling)
- AT3G25030, RING/U-box superfamily protein: ChIP-seq (seedling)
- TRM11 (AT3G26410), uncharacterized protein: ChIP-seq (seedling)
- AT3G26470, Powdery mildew resistance protein, RPW8 domain-containing protein: ChIP-seq (seedling)
- AT3G26550, Cysteine/Histidine-rich C1 domain family protein: ChIP-seq (seedling)
- CCL (AT3G26740), CCR-like protein: ChIP-seq (seedling)
- AT3G27230, S-adenosyl-L-methionine-dependent methyltransferases superfamily protein: ChIP-seq (seedling)
- AT3G27473, Cysteine/Histidine-rich C1 domain family protein: ChIP-seq (seedling)
- PMZ (AT3G28210), zinc finger (AN1-like) family protein: ChIP-seq (seedling)
- CYP81D11 (AT3G28740), Cytochrome P450 superfamily protein: ChIP-seq (seedling)
- AT3G29000, Calcium-binding EF-hand family protein: ChIP-seq (seedling)
- AT3G42180, Exostosin family protein: ChIP-seq (seedling)
- AAO2 (AT3G43600), aldehyde oxidase 2: ChIP-seq (seedling)
- AT3G44091: ChIP-seq (seedling)
- AT3G45030, Ribosomal protein S10p/S20e family protein: ChIP-seq (seedling)
- AT3G45050, uncharacterized protein: ChIP-seq (seedling)
- LOX2 (AT3G45140), lipoxygenase 2: ChIP-seq (seedling)
- AT3G45410, Concanavalin A-like lectin protein kinase family protein: ChIP-seq (seedling)
- NAXT1 (AT3G45650), nitrate excretion transporter1: ChIP-seq (seedling)
- AT3G45710, Major facilitator superfamily protein: ChIP-seq (seedling)
- MEE39 (AT3G46330), Leucine-rich repeat protein kinase family protein: ChIP-seq (seedling)
- AT3G46700, UDP-Glycosyltransferase superfamily protein: ChIP-seq (seedling)
- AT3G46770, AP2/B3-like transcriptional factor family protein: ChIP-seq (seedling)
- CRR2 (AT3G46790), Tetratricopeptide repeat (TPR)-like superfamily protein: ChIP-seq (seedling)
- AT3G46810, Cysteine/Histidine-rich C1 domain family protein: ChIP-seq (seedling)
- REF6 (AT3G48430), relative of early flowering 6: ChIP-seq (seedling)
- AT3G48440, Zinc finger C-x8-C-x5-C-x3-H type family protein: ChIP-seq (seedling)
- AT3G49410, Transcription factor IIIC, subunit 5: ChIP-seq (seedling)
- AT3G49550, uncharacterized protein: ChIP-seq (seedling)
- PSK4 (AT3G49780), phytosulfokine 4 precursor: ChIP-seq (seedling)
- AT3G49950, GRAS family transcription factor: ChIP-seq (seedling)
- AT3G50590, Transducin/WD40 repeat-like superfamily protein: ChIP-seq (seedling)
- AT3G50710, F-box/RNI-like/FBD-like domains-containing protein: ChIP-seq (seedling)
- AT3G50825, ncRNA: ChIP-seq (seedling)
- AT3G51171, F-box and associated interaction domains-containing protein: ChIP-seq (seedling)
- PAD1 (AT3G51260), 20S proteasome alpha subunit PAD1: ChIP-seq (seedling)
- AT3G51280, Tetratricopeptide repeat (TPR)-like superfamily protein: ChIP-seq (seedling)
- AT3G51640, stress response NST1-like protein: ChIP-seq (seedling)
- AT3G51650, stress response NST1-like protein: ChIP-seq (seedling)
- STV1 (AT3G53020), Ribosomal protein L24e family protein: ChIP-seq (seedling)
- UGT73C7 (AT3G53160), UDP-glucosyl transferase 73C7: ChIP-seq (seedling)
- AT3G53970, proteasome inhibitor-like protein: ChIP-seq (seedling)
- DJ1F (AT3G54600), Class I glutamine amidotransferase-like superfamily protein: ChIP-seq (seedling)
- PDIL1-3 (AT3G54960), PDI-like 1-3: ChIP-seq (seedling)
- ABCG18 (AT3G55110), ABC-2 type transporter family protein: ChIP-seq (seedling)
- PPL1 (AT3G55330), PsbP-like protein 1: ChIP-seq (seedling)
- OVA1 (AT3G55400), methionyl-tRNA synthetase / methionine-tRNA ligase / MetRS (cpMetRS): ChIP-seq (seedling)
- ROPGEF6 (AT3G55660), ROP (rho of plants) guanine nucleotide exchange factor 6: ChIP-seq (seedling)
- SBPASE (AT3G55800), sedoheptulose-bisphosphatase: ChIP-seq (seedling)
- AT3G56210, ARM repeat superfamily protein: ChIP-seq (seedling)
- BZIP49 (AT3G56660), basic region/leucine zipper motif protein 49: ChIP-seq (seedling)
- SIB1 (AT3G56710), sigma factor binding protein 1: ChIP-seq (seedling)
- AT3G56870, uncharacterized protein: ChIP-seq (seedling)
- EDA7 (AT3G56990), embryo sac development arrest 7: ChIP-seq (seedling)
- AT3G57000, nucleolar essential protein-like protein: ChIP-seq (seedling)
- SDP1-LIKE (AT3G57140), sugar-dependent 1-like protein: ChIP-seq (seedling)
- INO80 (AT3G57300), DNA helicase INO80-like protein: ChIP-seq (seedling)
- ACA11 (AT3G57330), autoinhibited Ca2+-ATPase 11: ChIP-seq (seedling)
- AT3G57350, Nucleoporin interacting component (Nup93/Nic96-like) family protein: ChIP-seq (seedling)
- AT3G57420, transmembrane protein, putative (DUF288): ChIP-seq (seedling)
- PDCB5 (AT3G58100), plasmodesmata callose-binding protein 5: ChIP-seq (seedling)
- AT3G58150, Optic atrophy 3 protein (OPA3): ChIP-seq (seedling)
- AT3G58180, ARM repeat superfamily protein: ChIP-seq (seedling)
- LBD29 (AT3G58190), lateral organ boundaries-domain 29: ChIP-seq (seedling)
- AT3G58470, nucleic acid binding / methyltransferase: ChIP-seq (seedling)
- AT3G58690, Protein kinase superfamily protein: ChIP-seq (seedling)
- GAUT15 (AT3G58790), galacturonosyltransferase 15: ChIP-seq (seedling)
- AT3G59450, Calcium-binding EF-hand family protein: ChIP-seq (seedling)
- AT3G60050, Pentatricopeptide repeat (PPR) superfamily protein: ChIP-seq (seedling)
- AT3G60060, NAD(P)-binding Rossmann-fold superfamily protein: ChIP-seq (seedling)
- AT3G60540, Preprotein translocase Sec, Sec61-beta subunit protein: ChIP-seq (seedling)
- AT3G61100, Putative endonuclease or glycosyl hydrolase: ChIP-seq (seedling)
- RS27A (AT3G61110), ribosomal protein S27: ChIP-seq (seedling)
- SAF1 (AT3G62440), F-box/RNI-like superfamily protein: ChIP-seq (seedling)
- AT3G62450, DNA mismatch repair protein: ChIP-seq (seedling)
- AT3G62470, Pentatricopeptide repeat (PPR) superfamily protein: ChIP-seq (seedling)
- AT3G62550, Adenine nucleotide alpha hydrolases-like superfamily protein: ChIP-seq (seedling)
- AT3G63270, nuclease: ChIP-seq (seedling)
- AT3G63290, 2-oxoglutarate (2OG) and Fe(II)-dependent oxygenase superfamily protein: ChIP-seq (seedling)
- AT3G63360, defensin-like protein: ChIP-seq (seedling)
- BRCA2(IV) (AT4G00020), BREAST CANCER 2 like 2A: ChIP-seq (seedling)
- MEE44 (AT4G00060), Nucleotidyltransferase family protein: ChIP-seq (seedling)
- GPAT8 (AT4G00400), glycerol-3-phosphate acyltransferase 8: ChIP-seq (seedling)
- AT4G00840, DHHC-type zinc finger family protein: ChIP-seq (seedling)
- CRK41 (AT4G00970), cysteine-rich RLK (RECEPTOR-like protein kinase) 41: ChIP-seq (seedling)
- AT4G00980, zinc knuckle (CCHC-type) family protein: ChIP-seq (seedling)
- AT4G01575, serine protease inhibitor, Kazal-type family protein: ChIP-seq (seedling)
- AT4G01740, Cysteine/Histidine-rich C1 domain family protein: ChIP-seq (seedling)
- AT4G02230, Ribosomal protein L19e family protein: ChIP-seq (seedling)
- AGL51 (AT4G02235), AGAMOUS-like 51: ChIP-seq (seedling)
- AT4G02410, Concanavalin A-like lectin protein kinase family protein: ChIP-seq (seedling)
- AT4G02425, LYR motif protein: ChIP-seq (seedling)
- AT4G02630, Protein kinase superfamily protein: ChIP-seq (seedling)
- ABP1 (AT4G02980), endoplasmic reticulum auxin binding protein 1: ChIP-seq (seedling)
- BSM (AT4G02990), Mitochondrial transcription termination factor family protein: ChIP-seq (seedling)
- AOP1 (AT4G03070), 2-oxoglutarate (2OG) and Fe(II)-dependent oxygenase superfamily protein: ChIP-seq (seedling)
- AT4G03100, Rho GTPase activating protein with PAK-box/P21-Rho-binding domain-containing protein: ChIP-seq (seedling)
- SYP123 (AT4G03330), syntaxin of plants 123: ChIP-seq (seedling)
- AT4G03360, Ubiquitin family protein: ChIP-seq (seedling)
- RLP46 (AT4G04220), receptor like protein 46: ChIP-seq (seedling)
- CRK36 (AT4G04490), cysteine-rich RLK (RECEPTOR-like protein kinase) 36: ChIP-seq (seedling)
- AT4G04790, Tetratricopeptide repeat (TPR)-like superfamily protein: ChIP-seq (seedling)
- RAP2.9 (AT4G06746), uncharacterized protein: ChIP-seq (seedling)
- AT4G08250, GRAS family transcription factor: ChIP-seq (seedling)
- AT4G09130, RING/U-box superfamily protein: ChIP-seq (seedling)
- AT4G10270, Wound-responsive family protein: ChIP-seq (seedling)
- AT4G10500, 2-oxoglutarate (2OG) and Fe(II)-dependent oxygenase superfamily protein: ChIP-seq (seedling)
- AT4G10510, Subtilase family protein: ChIP-seq (seedling)
- AT4G10800, BTB/POZ domain protein: ChIP-seq (seedling)
- AT4G10910, uncharacterized protein: ChIP-seq (seedling)
- AT4G11000, Ankyrin repeat family protein: ChIP-seq (seedling)
- AT4G11800, Calcineurin-like metallo-phosphoesterase superfamily protein: ChIP-seq (seedling)
- ARCK1 (AT4G11890), Protein kinase superfamily protein: ChIP-seq (seedling)
- WRKY19 (AT4G12020), protein kinase family protein: ChIP-seq (seedling)
- AT4G12050, Putative AT-hook DNA-binding family protein: ChIP-seq (seedling)
- ORC1B (AT4G12620), origin of replication complex 1B: ChIP-seq (seedling)
- YUC2 (AT4G13260), Flavin-binding monooxygenase family protein: ChIP-seq (seedling)
- AT4G13500, uncharacterized protein: ChIP-seq (seedling)
- RLP48 (AT4G13880), receptor like protein 48: ChIP-seq (seedling)
- RLP50 (AT4G13920), receptor like protein 50: ChIP-seq (seedling)
- AT4G14310, Transducin/WD40 repeat-like superfamily protein: ChIP-seq (seedling)
- AT4G14370, Disease resistance protein (TIR-NBS-LRR class) family: ChIP-seq (seedling)
- CFM3B (AT4G14510), CRM family member 3B: ChIP-seq (seedling)
- AT4G15240, glycosyltransferase (DUF604): ChIP-seq (seedling)
- AT4G15270, glucosyltransferase-like protein: ChIP-seq (seedling)
- AT4G16050, Aminotransferase-like, plant mobile domain family protein: ChIP-seq (seedling)
- SVR7 (AT4G16390), pentatricopeptide (PPR) repeat-containing protein: ChIP-seq (seedling)
- AT4G17180, O-Glycosyl hydrolases family 17 protein: ChIP-seq (seedling)
- AT4G17616, Pentatricopeptide repeat (PPR) superfamily protein: ChIP-seq (seedling)
- AT4G17700, uncharacterized protein: ChIP-seq (seedling)
- AT4G17760, PCNA domain-containing protein: ChIP-seq (seedling)
- SS4 (AT4G18240), starch synthase 4: ChIP-seq (seedling)
- RPL16B (AT4G18730), ribosomal protein L16B: ChIP-seq (seedling)
- OFP5 (AT4G18830), ovate family protein 5: ChIP-seq (seedling)
- AT4G19180, GDA1/CD39 nucleoside phosphatase family protein: ChIP-seq (seedling)
- AT4G19985, Acyl-CoA N-acyltransferases (NAT) superfamily protein: ChIP-seq (seedling)
- PTAC14 (AT4G20130), plastid transcriptionally active 14: ChIP-seq (seedling)
- AT4G20362, ncRNA: ChIP-seq (seedling)
- AT4G20720, dentin sialophosphoprotein-like protein: ChIP-seq (seedling)
- AT4G20860, FAD-binding Berberine family protein: ChIP-seq (seedling)
- AT4G21310, transmembrane protein, putative (DUF1218): ChIP-seq (seedling)
- HSA32 (AT4G21320), Aldolase-type TIM barrel family protein: ChIP-seq (seedling)
- FBS2 (AT4G21510), F-box family protein: ChIP-seq (seedling)
- AT4G21620, glycine-rich protein: ChIP-seq (seedling)
- AT4G22170, F-box protein (DUF295): ChIP-seq (seedling)
- AT4G22290, Ubiquitin-specific protease family C19-related protein: ChIP-seq (seedling)
- CYP706A1 (AT4G22690), cytochrome P450, family 706, subfamily A, polypeptide 1: ChIP-seq (seedling)
- EMB1290 (AT4G23250), cysteine-rich receptor-like protein kinase 17: ChIP-seq (seedling)
- AT4G24370, uncharacterized protein: ChIP-seq (seedling)
- AT4G24380, dihydrofolate reductase: ChIP-seq (seedling)
- NUDT10 (AT4G25434), nudix hydrolase homolog 10: ChIP-seq (seedling)
- SLK1 (AT4G25520), SEUSS-like 1: ChIP-seq (seedling)
- AT4G26240, histone-lysine N-methyltransferase: ChIP-seq (seedling)
- PDIL5-4 (AT4G27080), PDI-like 5-4: ChIP-seq (seedling)
- AT4G27810, uncharacterized protein: ChIP-seq (seedling)
- AT4G28180, uncharacterized protein: ChIP-seq (seedling)
- EXPB3 (AT4G28250), expansin B3: ChIP-seq (seedling)
- AT4G28350, Concanavalin A-like lectin protein kinase family protein: ChIP-seq (seedling)
- PAP2 (AT4G29080), phytochrome-associated protein 2: ChIP-seq (seedling)
- AT4G29400, oxidoreductase/transition metal ion-binding protein (DUF3531): ChIP-seq (seedling)
- AT4G29570, Cytidine/deoxycytidylate deaminase family protein: ChIP-seq (seedling)
- AT4G29580, Cytidine/deoxycytidylate deaminase family protein: ChIP-seq (seedling)
- VIP3 (AT4G29830), Transducin/WD40 repeat-like superfamily protein: ChIP-seq (seedling)
- CNGC9 (AT4G30560), cyclic nucleotide gated channel 9: ChIP-seq (seedling)
- AT4G31070, PPR superfamily protein: ChIP-seq (seedling)
- AT4G31200, SWAP (Suppressor-of-White-APricot)/surp RNA-binding domain-containing protein: ChIP-seq (seedling)
- AT4G31210, DNA topoisomerase, type IA, core: ChIP-seq (seedling)
- AT4G31490, Coatomer, beta subunit: ChIP-seq (seedling)
- AT4G31810, ATP-dependent caseinolytic (Clp) protease/crotonase family protein: ChIP-seq (seedling)
- HSL1 (AT4G32010), HSI2-like 1: ChIP-seq (seedling)
- MEF8S (AT4G32450), Pentatricopeptide repeat (PPR) superfamily protein: ChIP-seq (seedling)
- YUC1 (AT4G32540), Flavin-binding monooxygenase family protein: ChIP-seq (seedling)
- AT4G33770, Inositol 1,3,4-trisphosphate 5/6-kinase family protein: ChIP-seq (seedling)
- AT4G34320, transmembrane protein, putative (DUF677): ChIP-seq (seedling)
- RRTF1 (AT4G34410), redox responsive transcription factor 1: ChIP-seq (seedling)
- AT4G34800, SAUR-like auxin-responsive protein family: ChIP-seq (seedling)
- AT4G34810, SAUR-like auxin-responsive protein family: ChIP-seq (seedling)
- AT4G35410, Clathrin adaptor complex small chain family protein: ChIP-seq (seedling)
- DAZ3 (AT4G35700), zinc finger (C2H2 type) family protein: ChIP-seq (seedling)
- AT4G35980, uncharacterized protein: ChIP-seq (seedling)
- AT4G35985, Senescence/dehydration-associated protein-like protein: ChIP-seq (seedling)
- AT4G35987, S-adenosyl-L-methionine-dependent methyltransferases superfamily protein: ChIP-seq (seedling)
- SAUR9 (AT4G36110), SAUR-like auxin-responsive protein family: ChIP-seq (seedling)
- ALDH3F1 (AT4G36250), aldehyde dehydrogenase 3F1: ChIP-seq (seedling)
- EMB2754 (AT4G36630), Vacuolar sorting protein 39: ChIP-seq (seedling)
- HB40 (AT4G36740), homeobox protein 40: ChIP-seq (seedling)
- AT4G36820, calcium uniporter (DUF607): ChIP-seq (seedling)
- HOS3-1 (AT4G36830), GNS1/SUR4 membrane protein family: ChIP-seq (seedling)
- PLP1 (AT4G37070), Acyl transferase/acyl hydrolase/lysophospholipase superfamily protein: ChIP-seq (seedling)
- AT4G37170, Pentatricopeptide repeat (PPR) superfamily protein: ChIP-seq (seedling)
- CYP81H1 (AT4G37310), cytochrome P450, family 81, subfamily H, polypeptide 1: ChIP-seq (seedling)
- HAT22 (AT4G37790), Homeobox-leucine zipper protein family: ChIP-seq (seedling)
- AT4G37810, EPIDERMAL PATTERNING FACTOR-like protein: ChIP-seq (seedling)
- VHA-C3 (AT4G38920), vacuolar-type H[+]-ATPase C3: ChIP-seq (seedling)
- AT4G39380, TSL-kinase interacting-like protein: ChIP-seq (seedling)
- AT4G39600, Galactose oxidase/kelch repeat superfamily protein: ChIP-seq (seedling)
- EMB2453 (AT4G39620), Tetratricopeptide repeat (TPR)-like superfamily protein: ChIP-seq (seedling)
- TPPH (AT4G39770), Haloacid dehalogenase-like hydrolase (HAD) superfamily protein: ChIP-seq (seedling)
- CYP79B2 (AT4G39950), cytochrome P450, family 79, subfamily B, polypeptide 2: ChIP-seq (seedling)
- AT5G01390, DNAJ heat shock family protein: ChIP-seq (seedling)
- AT5G01420, Glutaredoxin family protein: ChIP-seq (seedling)
- AT5G02440, 60S ribosomal protein L36: ChIP-seq (seedling)
- Hsp70-2 (AT5G02490), Heat shock protein 70 (Hsp 70) family protein: ChIP-seq (seedling)
- AT5G02650, uncharacterized protein: ChIP-seq (seedling)
- AT5G02830, Tetratricopeptide repeat (TPR)-like superfamily protein: ChIP-seq (seedling)
- AT5G03350, Legume lectin family protein: ChIP-seq (seedling)
- PTL (AT5G03680), Duplicated homeodomain-like superfamily protein: ChIP-seq (seedling)
- MC9 (AT5G04200), metacaspase 9: ChIP-seq (seedling)
- AT5G04390, C2H2-type zinc finger family protein: ChIP-seq (seedling)
- AT5G04500, glycosyltransferase family protein 47: ChIP-seq (seedling)
- AT5G05510, Mad3/BUB1 homology region 1: ChIP-seq (seedling)
- AT5G06220, LETM1-like protein: ChIP-seq (seedling)
- AT5G06810, transcription termination factor family protein: ChIP-seq (seedling)
- AT5G07340, Calreticulin family protein: ChIP-seq (seedling)
- AT5G07600, Oleosin family protein: ChIP-seq (seedling)
- AT5G07860, HXXXD-type acyl-transferase family protein: ChIP-seq (seedling)
- EMB1873 (AT5G08170), porphyromonas-type peptidyl-arginine deiminase family protein: ChIP-seq (seedling)
- AT5G08360, Stu1, putative (DUF789): ChIP-seq (seedling)
- AT5G08460, GDSL-like Lipase/Acylhydrolase superfamily protein: ChIP-seq (seedling)
- PDE340 (AT5G08610), P-loop containing nucleoside triphosphate hydrolases superfamily protein: ChIP-seq (seedling)
- AT5G10310, EPIDERMAL PATTERNING FACTOR-like protein: ChIP-seq (seedling)
- AT5G10820, Major facilitator superfamily protein: ChIP-seq (seedling)
- AT5G11480, P-loop containing nucleoside triphosphate hydrolases superfamily protein: ChIP-seq (seedling)
- cwINV6 (AT5G11920), 6-&1-fructan exohydrolase: ChIP-seq (seedling)
- GSL12 (AT5G13000), glucan synthase-like 12: ChIP-seq (seedling)
- AT5G13340, arginine/glutamate-rich 1 protein: ChIP-seq (seedling)
- AT5G13350, Auxin-responsive GH3 family protein: ChIP-seq (seedling)
- ABO1 (AT5G13680), IKI3 family protein: ChIP-seq (seedling)
- AT5G14011: ChIP-seq (seedling)
- COP13 (AT5G14250), Proteasome component (PCI) domain protein: ChIP-seq (seedling)
- AT5G14600, S-adenosyl-L-methionine-dependent methyltransferases superfamily protein: ChIP-seq (seedling)
- AT5G16810, Protein kinase superfamily protein: ChIP-seq (seedling)
- HSF3 (AT5G16820), heat shock factor 3: ChIP-seq (seedling)
- AT5G16860, Tetratricopeptide repeat (TPR)-like superfamily protein: ChIP-seq (seedling)
- AT5G16870, Peptidyl-tRNA hydrolase II (PTH2) family protein: ChIP-seq (seedling)
- AER (AT5G16970), alkenal reductase: ChIP-seq (seedling)
- AT5G18320, ARM repeat superfamily protein: ChIP-seq (seedling)
- AT5G18450, Integrase-type DNA-binding superfamily protein: ChIP-seq (seedling)
- AT5G18940, Mo25 family protein: ChIP-seq (seedling)
- LUL3 (AT5G19080), RING/U-box superfamily protein: ChIP-seq (seedling)
- AT5G19570, uncharacterized protein: ChIP-seq (seedling)
- STT3A (AT5G19690), staurosporin and temperature sensitive 3-like A: ChIP-seq (seedling)
- AT5G19730, Pectin lyase-like superfamily protein: ChIP-seq (seedling)
- AT5G19950, tudor domain protein (DUF1767): ChIP-seq (seedling)
- AT5G20790, uncharacterized protein: ChIP-seq (seedling)
- NdhU (AT5G21430), Chaperone DnaJ-domain superfamily protein: ChIP-seq (seedling)
- DPB2 (AT5G22110), DNA polymerase epsilon subunit B2: ChIP-seq (seedling)
- AT5G22270, uncharacterized protein: ChIP-seq (seedling)
- RIN1 (AT5G22330), P-loop containing nucleoside triphosphate hydrolases superfamily protein: ChIP-seq (seedling)
- AT5G22460, alpha/beta-Hydrolases superfamily protein: ChIP-seq (seedling)
- FAR1 (AT5G22500), fatty acid reductase 1: ChIP-seq (seedling)
- AT5G22545, uncharacterized protein: ChIP-seq (seedling)
- AT5G22608, uncharacterized protein: ChIP-seq (seedling)
- AT5G22730, F-box/RNI-like/FBD-like domains-containing protein: ChIP-seq (seedling)
- RAD5 (AT5G22750), DNA/RNA helicase protein: ChIP-seq (seedling)
- AT5G22870, Late embryogenesis abundant (LEA) hydroxyproline-rich glycoprotein family: ChIP-seq (seedling)
- TGH (AT5G23080), SWAP (Suppressor-of-White-APricot)/surp domain-containing protein: ChIP-seq (seedling)
- LCB2 (AT5G23670), long chain base2: ChIP-seq (seedling)
- AT5G23820, MD-2-related lipid recognition domain-containing protein: ChIP-seq (seedling)
- AT5G23950, Calcium-dependent lipid-binding (CaLB domain) family protein: ChIP-seq (seedling)
- AT5G24040, F-box SKIP23-like protein (DUF295): ChIP-seq (seedling)
- BGLU32 (AT5G24550), beta glucosidase 32: ChIP-seq (seedling)
- CYP714A2 (AT5G24900), cytochrome P450, family 714, subfamily A, polypeptide 2: ChIP-seq (seedling)
- GDU5 (AT5G24920), glutamine dumper 5: ChIP-seq (seedling)
- AT5G24980, uncharacterized protein: ChIP-seq (seedling)
- AT5G25040, Major facilitator superfamily protein: ChIP-seq (seedling)
- AT5G25757, RNA polymerase I-associated factor PAF67: ChIP-seq (seedling)
- AT5G25990, core-2/I-branching beta-1,6-N-acetylglucosaminyltransferase family protein: ChIP-seq (seedling)
- AT5G26680, 5'-3' exonuclease family protein: ChIP-seq (seedling)
- AT5G27730, heparan-alpha-glucosaminide N-acetyltransferase-like protein (DUF1624): ChIP-seq (seedling)
- AT5G28740, Tetratricopeptide repeat (TPR)-like superfamily protein: ChIP-seq (seedling)
- AT5G33300, chromosome-associated kinesin-like protein: ChIP-seq (seedling)
- MIR396b (AT5G35407), ncRNA: ChIP-seq (seedling)
- AT5G35580, Protein kinase superfamily protein: ChIP-seq (seedling)
- AT5G36920, uncharacterized protein: ChIP-seq (seedling)
- AT5G36925, uncharacterized protein: ChIP-seq (seedling)
- AT5G37350, Serine/threonine-protein kinase Rio1: ChIP-seq (seedling)
- AT5G37410, hypothetical protein (DUF577): ChIP-seq (seedling)
- AT5G37470, hypothetical protein (DUF577): ChIP-seq (seedling)
- AT5G38030, MATE efflux family protein: ChIP-seq (seedling)
- AT5G38240, Protein kinase family protein: ChIP-seq (seedling)
- AT5G38520, alpha/beta-Hydrolases superfamily protein: ChIP-seq (seedling)
- AT5G38550, Mannose-binding lectin superfamily protein: ChIP-seq (seedling)
- AT5G38700, cotton fiber protein: ChIP-seq (seedling)
- AT5G38720, ribosomal RNA-processing 7 protein: ChIP-seq (seedling)
- AT5G38730, Tetratricopeptide repeat (TPR)-like superfamily protein: ChIP-seq (seedling)
- DAU2 (AT5G39650), transmembrane protein, putative (DUF679): ChIP-seq (seedling)
- ERA1 (AT5G40280), Prenyltransferase family protein: ChIP-seq (seedling)
- EMB3012 (AT5G40480), embryo defective 3012: ChIP-seq (seedling)
- AT5G41190, RNA-binding NOB1-like protein: ChIP-seq (seedling)
- GSTT2 (AT5G41240), glutathione S-transferase THETA 2: ChIP-seq (seedling)
- BSK8 (AT5G41260), kinase with tetratricopeptide repeat domain-containing protein: ChIP-seq (seedling)
- AT5G41620, intracellular protein transporter USO1-like protein: ChIP-seq (seedling)
- AT5G41640, hypothetical protein (DUF626): ChIP-seq (seedling)
- AT5G41650, Lactoylglutathione lyase / glyoxalase I family protein: ChIP-seq (seedling)
- AT5G43030, Cysteine/Histidine-rich C1 domain family protein: ChIP-seq (seedling)
- AT5G43910, pfkB-like carbohydrate kinase family protein: ChIP-seq (seedling)
- MORF4 (AT5G44780), high molecular weight subunit-like glutenin: ChIP-seq (seedling)
- AT5G45020, Glutathione S-transferase family protein: ChIP-seq (seedling)
- AT5G45275, Major facilitator superfamily protein: ChIP-seq (seedling)
- TIP2;3 (AT5G47450), tonoplast intrinsic protein 2;3: ChIP-seq (seedling)
- AT5G48040, Ubiquitin carboxyl-terminal hydrolase family protein: ChIP-seq (seedling)
- ADG1 (AT5G48300), ADP glucose pyrophosphorylase 1: ChIP-seq (seedling)
- AT5G48470, uncharacterized protein: ChIP-seq (seedling)
- HCT (AT5G48930), hydroxycinnamoyl-CoA shikimate/quinate hydroxycinnamoyl transferase: ChIP-seq (seedling)
- AT5G49152, ncRNA: ChIP-seq (seedling)
- SHV2 (AT5G49270), COBRA-like extracellular glycosyl-phosphatidyl inositol-anchored protein family: ChIP-seq (seedling)
- AGL83 (AT5G49490), AGAMOUS-like 83: ChIP-seq (seedling)
- FRO7 (AT5G49740), ferric reduction oxidase 7: ChIP-seq (seedling)
- AT5G50230, Transducin/WD40 repeat-like superfamily protein: ChIP-seq (seedling)
- FUM2 (AT5G50950), FUMARASE 2: ChIP-seq (seedling)
- AT5G51190, Integrase-type DNA-binding superfamily protein: ChIP-seq (seedling)
- I-2 (AT5G52200), phosphoprotein phosphatase inhibitor: ChIP-seq (seedling)
- AT5G52820, WD-40 repeat family protein / notchless protein: ChIP-seq (seedling)
- AT5G52930, hypothetical protein (DUF295): ChIP-seq (seedling)
- AT5G52950, LIM domain protein: ChIP-seq (seedling)
- MLO11 (AT5G53760), Seven transmembrane MLO family protein: ChIP-seq (seedling)
- AT5G53850, haloacid dehalogenase-like hydrolase family protein: ChIP-seq (seedling)
- AT5G54030, Cysteine/Histidine-rich C1 domain family protein: ChIP-seq (seedling)
- IAMT1 (AT5G55250), IAA carboxylmethyltransferase 1: ChIP-seq (seedling)
- KCO1 (AT5G55630), Outward rectifying potassium channel protein: ChIP-seq (seedling)
- AT5G55780, Cysteine/Histidine-rich C1 domain family protein: ChIP-seq (seedling)
- TEX1 (AT5G56130), Transducin/WD40 repeat-like superfamily protein: ChIP-seq (seedling)
- EXPA14 (AT5G56320), expansin A14: ChIP-seq (seedling)
- AT5G56730, Insulinase (Peptidase family M16) protein: ChIP-seq (seedling)
- AT5G57210, Ypt/Rab-GAP domain of gyp1p superfamily protein: ChIP-seq (seedling)
- AT5G57840, HXXXD-type acyl-transferase family protein: ChIP-seq (seedling)
- AT5G58100, uncharacterized protein: ChIP-seq (seedling)
- AT5G59060, reverse transcriptase family protein: ChIP-seq (seedling)
- AT5G59070, UDP-Glycosyltransferase superfamily protein: ChIP-seq (seedling)
- AT5G60290, uncharacterized protein: ChIP-seq (seedling)
- AT5G61950, Ubiquitin carboxyl-terminal hydrolase-related protein: ChIP-seq (seedling)
- AT5G62576: ChIP-seq (seedling)
- AT5G62820, Uncharacterized protein family (UPF0497): ChIP-seq (seedling)
- AT5G63060, Sec14p-like phosphatidylinositol transfer family protein: ChIP-seq (seedling)
- AT5G63200, tetratricopeptide repeat (TPR)-containing protein: ChIP-seq (seedling)
- NDPK2 (AT5G63310), nucleoside diphosphate kinase 2: ChIP-seq (seedling)
- AT5G63380, AMP-dependent synthetase and ligase family protein: ChIP-seq (seedling)
- AT5G63440, hypothetical protein (DUF167): ChIP-seq (seedling)
- TOP3A (AT5G63920), topoisomerase 3alpha: ChIP-seq (seedling)
- AT5G64160, plant/protein: ChIP-seq (seedling)
- AT5G64170, dentin sialophosphoprotein-like protein: ChIP-seq (seedling)
- PROPEP2 (AT5G64890), elicitor peptide 2 precursor: ChIP-seq (seedling)
- AT5G64910, Serine/Threonine-kinase: ChIP-seq (seedling)
- AT5G65490, suppressor-like protein: ChIP-seq (seedling)
- AT5G65570, Tetratricopeptide repeat (TPR)-like superfamily protein: ChIP-seq (seedling)
- AT5G66090, cell wall integrity/stress response component: ChIP-seq (seedling)
- AT5G66290, uncharacterized protein: ChIP-seq (seedling)
- DAR6 (AT5G66620), DA1-related protein 6: ChIP-seq (seedling)
- DAR5 (AT5G66630), DA1-related protein 5: ChIP-seq (seedling)
- AT5G66710, Protein kinase superfamily protein: ChIP-seq (seedling)
- AT5G66900, Disease resistance protein (CC-NBS-LRR class) family: ChIP-seq (seedling)
- ALC (AT5G67110), basic helix-loop-helix (bHLH) DNA-binding superfamily protein: ChIP-seq (seedling)
- ZF1 (AT5G67450), zinc-finger protein 1: ChIP-seq (seedling)

Regulon: RD26 regulon
Regulator gene: AT4G27410, NAC (No Apical Meristem) domain transcriptional regulator superfamily protein
